Angiotensin-Converting Enzyme Inhibitors
Mus musculus, Comparative Toxicogenomics Database, MeSH D000806

Angiotensin-Converting Enzyme Inhibitors results in decreased expression of protein:
- Fas, Fasl, Il2 (PMID 10971519)

Angiotensin-Converting Enzyme Inhibitors results in increased expression of protein:
- Gas6 (PMID 19126665)

Effects on cell and tissue processes:
- Angiotensin-Converting Enzyme Inhibitors results in decreased apoptotic process, in T-Lymphocytes, Hybridomas (PMID 10971519)
- Angiotensin-Converting Enzyme Inhibitors results in decreased lymphocyte activation, in T-Lymphocytes (PMID 10971519)
- Angiotensin-Converting Enzyme Inhibitors results in decreased regulation of blood pressure, in Cardiovascular System (PMID 10862828)
- Angiotensin-Converting Enzyme Inhibitors results in decreased regulation of organ growth, in Heart (PMID 7564367)
